Epinephrine
Oryctolagus cuniculus, Comparative Toxicogenomics Database, MeSH D004837

Interactions in context:
- [(3R)-((2,3-dihydro-5-methyl-3-((4-morpholinyl)methyl)pyrrolo-(1,2,3-de)-1,4-benzoxazin-6-yl)(1-naphthalenyl))methanone binds to and results in increased activity of CNR1 protein] which results in decreased abundance of Epinephrine (PMID 11704653)
- Rimonabant inhibits the reaction [[(3R)-((2,3-dihydro-5-methyl-3-((4-morpholinyl)methyl)pyrrolo-(1,2,3-de)-1,4-benzoxazin-6-yl)(1-naphthalenyl))methanone binds to and results in increased activity of CNR1 protein] which results in decreased abundance of Epinephrine] (PMID 11704653)

Effects on cell and tissue processes:
- Epinephrine results in increased regulation of blood pressure, in Blood Vessels (PMID 10949184)
